microRNA: hsa-miR-2053
Species: Homo sapiens
Database: miRTarBase
Content: experimentally tested microRNA to target interactions; genes are those of the organism named

Weak evidence from HITS-CLIP, PMID 19536157 (4):
CTSB G3BP2 ZBTB34 ZPBP

Weak evidence from HITS-CLIP, PMID 23313552 (4):
NRIP1, PURB, SARAF, INSIG1

Weak evidence from HITS-CLIP, PMID 23824327 (11):
- ZBTB21 (zinc finger and BTB domain containing 21)
- PLAG1 (PLAG1 zinc finger)
- CACNG6 (calcium voltage-gated channel auxiliary subunit gamma 6)
- ZFP14 (ZFP14 zinc finger protein)
- XKR4 (XK related 4)
- RAD54L2 (RAD54 like 2)
- ZNF813 (zinc finger protein 813)
- FUNDC2 (FUN14 domain containing 2)
- STARD3NL (STARD3 N-terminal like)
- MYCL (MYCL proto-oncogene, bHLH transcription factor)
- RSBN1 (round spermatid basic protein 1)

Weak evidence from HITS-CLIP, PMID 27418678 (1):
- IFT56 (intraflagellar transport 56)

Weak evidence from PAR-CLIP, PMID 20371350 (10):
- TMEM120B (transmembrane protein 120B)
- SFT2D3 (SFT2 domain containing 3)
- YWHAE (tyrosine 3-monooxygenase/tryptophan 5-monooxygenase activation protein epsilon)
- TUBA1B (tubulin alpha 1b)
- RAB6A (RAB6A, member RAS oncogene family)
- HSPA5 (heat shock protein family A (Hsp70) member 5)
- HSPE1-MOB4 (HSPE1-MOB4 readthrough)
- EEF2 (eukaryotic translation elongation factor 2)
- MOB4 (MOB family member 4, phocein)
- ZNF146 (zinc finger protein 146)

Weak evidence from PAR-CLIP, PMID 21572407 (9):
- NAXD (NAD(P)HX dehydratase)
- NAA30 (N-alpha-acetyltransferase 30, NatC catalytic subunit)
- PDCD10 (programmed cell death 10)
- SMIM13 (small integral membrane protein 13)
- RNF141 (ring finger protein 141)
- FAM217B (family with sequence similarity 217 member B)
- SNRPD1 (small nuclear ribonucleoprotein D1 polypeptide)
- DCUN1D1 (defective in cullin neddylation 1 domain containing 1)
- PAFAH1B2 (platelet activating factor acetylhydrolase 1b catalytic subunit 2)

Weak evidence from PAR-CLIP, PMID 22012620 (6):
- SKIL (SKI like proto-oncogene)
- SEMA3D (semaphorin 3D)
- OLAH (oleoyl-ACP hydrolase)
- BIRC5 (baculoviral IAP repeat containing 5)
- SAR1B (secretion associated Ras related GTPase 1B)
- CCSAP (centriole, cilia and spindle associated protein)

Weak evidence from PAR-CLIP, PMID 22100165 (6):
- GSR (glutathione-disulfide reductase)
- HLF (HLF transcription factor, PAR bZIP family member)
- KCNN3 (potassium calcium-activated channel subfamily N member 3)
- NCALD (neurocalcin delta)
- RAD51B (RAD51 paralog B)
- TSC22D2 (TSC22 domain family member 2)

Weak evidence from PAR-CLIP, PMID 23446348 (9):
H2AC7, ZNF207, PARD6B, GPATCH8, GLO1, MON1B, EIF5, RSBN1L, CDK1

Weak evidence from PAR-CLIP, PMID 23592263 (10):
DENND5B, SESN3, RHOB, VPS72, DDX6, ATP5MC3, KLF10, RDH10, TET3, KIF5B

Weak evidence from PAR-CLIP, PMID 24398324 (1):
- CHEK2 (checkpoint kinase 2)

Weak evidence from PAR-CLIP, PMID 26701625 (4):
- CFL1 (cofilin 1)
- DDR2 (discoidin domain receptor tyrosine kinase 2)
- H3-3B (H3.3 histone B)
- PRR14L (proline rich 14 like)

Weak evidence from PAR-CLIP, PMID 27292025 (4):
BCL2L11 HNRNPC HNRNPUL1 POLH
